EC 4.2.3.165: (1R,4R,5S)-(-)-guaia-6,10(14)-diene synthase

Reaction catalysed:
- (2E,6E)-farnesyl diphosphate = (1R,4R,5S)-(-)-guaia-6,10(14)-diene + diphosphate
Class: Lyases (EC 4.-.-.-) > Carbon-oxygen lyases (EC 4.2.-.-) > Acting on phosphates (EC 4.2.3.-)
Rhea reactions: (2E,6E)-farnesyl diphosphate = (1R,4R,5S)-(-)-guaia-6,10(14)-diene + diphosphate (RHEA:53668)
Cofactors recorded on its proteins: Mg(2+) (2)
Pathways recorded on its proteins:
- Secondary metabolite biosynthesis; terpenoid biosynthesis (2)

Swiss-Prot proteins (2 in 2 organisms):
- Fusarium mangiferae (Mango malformation disease fungus): FMAN_14887 (A0A1L7U8F2)
- Fusarium proliferatum (strain ET1) (Orchid endophyte fungus): FPRO_15464 (A0A1L7VZE7)
